coxsackievirus and adenovirus receptor
KEGG ortholog K06788
Symbol: CXADR, CAR

[Pathways]
  Virion - Adenovirus (map03267)
  Cell adhesion molecules (map04514)
  IgSF CAM signaling (map04517)
  Viral myocarditis (map05416)

[Functional classification]
  KEGG Orthology (KO) > Brite Hierarchies > Protein families: signaling and cellular processes > Cell adhesion molecules
  Cell adhesion molecules > Immunoglobulin superfamily > CTX family

[Genes in model organisms]
  Homo sapiens (human): CXADR
  Mus musculus (house mouse): Cxadr
  Rattus norvegicus (rat): Cxadr
  Danio rerio (zebrafish): vsig8a, vsig8b, cxadr

[References]
  Tomko RP et al. HCAR and MCAR: the human and mouse cellular receptors for subgroup C adenoviruses and group B coxsackieviruses. Proc Natl Acad Sci U S A 94:3352-6 (1997) PMID:9096397
